heatr1 (ZFIN:ZDB-GENE-030131-6378)
GO-CAM causal activity model. Organism: Danio rerio.

Annotated activities:
- heatr1 acts causally upstream of or within regulation of RNA stability [mutant phenotype: PMID 16531401]
- heatr1 acts causally upstream of or within maturation of SSU-rRNA from tricistronic rRNA transcript (SSU-rRNA, 5.8S rRNA, LSU-rRNA) [mutant phenotype: PMID 16531401]
- heatr1 acts causally upstream of or within negative regulation of apoptotic process [mutant phenotype: PMID 16531401]